Caption: The Notch signalling pathway derived from the KEGG database with the genes on the microarray encircled (A) and their corresponding expression profiles of genes during porcine myogenesis (B). The expression profiles indicate the gestational age at the X-axis and the expression profile as indicated by the differential expression on the microarray on the Y-axis. Since all genes are located in a single biochemical pathway there are no subpathways.
Paper: Biochemical pathways analysis of microarray results: regulation of myogenesis in pigs. Marinus FW te Pas, et al. BMC Dev Biol. 2007;7:66-66. PMC1919358, F4
Pathway figure: Notch signalling pathway derived from the KEGG database with the genes on the microarray encircled (A) and their corresponding expression profiles of genes during porcine myogenesis (B)
